A compound

[Properties]
* Formula: C8H14O2
* Exact mass: 142.0994
* Mol weight: 142.1956

Name of this compound: Cyclohexyl acetate
KEGG compound C12297

[Cross-references]
* CAS: 622-45-7
* PubChem: 14441
* ChEBI: 31447
* NIKKAJI: J2.088E
